Pentose phosphate pathway in Shewanella baltica (strain OS223)

Class: Carbohydrate degradation

Sub-pathway: D-ribose 5-phosphate from D-ribulose 5-phosphate (non-oxidative stage)
Step 1 of 1: Ribose-5-phosphate isomerase A, gene rpiA (Sbal223_1064), UniProt B8E4U3, EC 5.3.1.6
  aldehydo-D-ribose 5-phosphate = D-ribulose 5-phosphate [RHEA:14657]
  Function: Catalyzes the reversible conversion of ribose-5-phosphate to ribulose 5-phosphate.
  Evidence for the pathway: by sequence model

Sub-pathway: D-glyceraldehyde 3-phosphate and beta-D-fructose 6-phosphate from D-ribose 5-phosphate and D-xylulose 5-phosphate (non-oxidative stage)
Step 2 of 3: Transaldolase, gene tal (Sbal223_3245), UniProt B8EFD7, EC 2.2.1.2
  D-sedoheptulose 7-phosphate + D-glyceraldehyde 3-phosphate = D-erythrose 4-phosphate + beta-D-fructose 6-phosphate [RHEA:17053]
  Location: Cytoplasm
  Function: Transaldolase involved in the non-oxidative phase in the pentose phosphate pathway. Catalyzes the reversible conversion of sedoheptulose-7-phosphate and D-glyceraldehyde 3-phosphate into erythrose-4-phosphate and beta-D-fructose 6-phosphate. Transaldolase is important for the balance of metabolites in the pentose-phosphate pathway.
  Evidence for the pathway: by sequence model
